A KEGG ortholog group

Pathways:
Vascular smooth muscle contraction (map04270)
Inflammatory mediator regulation of TRP channels (map04750)

Functional classification:
KEGG Orthology (KO) > Brite Hierarchies > Protein families: metabolism > Protein kinases
KEGG Orthology (KO) > Brite Hierarchies > Protein families: signaling and cellular processes > Exosome
Enzymes > 2. Transferases > 2.7  Transferring phosphorus-containing groups > 2.7.11  Protein-serine/threonine kinases > 2.7.11.13  protein kinase C
Protein kinases > Serine/threonine kinases: AGC group > PKC family [OT]
Exosome > Exosomal proteins > Exosomal proteins of other body fluids (saliva and urine)

This ortholog is novel protein kinase C eta type.
KEGG ortholog K18051
Symbol: PRKCH
EC: 2.7.11.13

Genes in model organisms:
Homo sapiens (human): PRKCH
Mus musculus (house mouse): Prkch
Rattus norvegicus (rat): Prkch
Danio rerio (zebrafish): prkcha, prkchb

Cross-references:
GO: 0004699

References:
Kashiwagi M et al. Protein kinase C eta (PKC eta): its involvement in keratinocyte differentiation. J Biochem 132:853-7 (2002) doi:10.1093/oxfordjournals.jbchem.a003297
